Rundc3a: innate immunity interactions
Curated in InnateDB. Organism: Mus musculus.

- Complex of 291 interactors (physical association; G3bp1 rna, Mug1 rna, Sepsecs rna, Kif24 rna, Rtn3 rna, Tmem210 rna, Bpifb5 rna, Bcas1 rna, Mamld1 rna, 4933411K16Rik rna, Mfge8 rna, Tead3 rna, Cope rna, P4htm rna, Dnttip1 rna, Rab11fip2 rna, Dnajc10 rna, Src rna, Fbxo28 rna, Fstl4 rna, Mrpl15 rna, Zc3h10 rna, Mob3b rna, Mt4 rna, Bdkrb1 rna, Hmox1 rna, 6030452D12Rik rna, Ubr3 rna, Ikbke rna, Ctnna1 rna, Dcaf7 rna, Kndc1 rna, Camk1g rna, Dcaf5 rna, Hira rna, Ranbp2 rna, Kpnb1 rna, Mink1 rna, BC025446 rna, 1700019G17Rik rna, Ddx17 rna, Taar9 rna, Pgf rna, Mapk8ip2 rna, Rps2 rna, Slc25a4 rna, Chid1 rna, Slc25a1 rna, Pycrl rna, Tmprss3 rna, Gm6460 rna, Draxin rna, Tnxb rna, Fus rna, Rangap1 rna, Stk17b rna, Gtpbp6 rna, Fgfr4 rna, Miox rna, 2310061C15Rik rna, Tnrc6c rna, Nlrc5 rna, Epn1 rna, Dlst rna, Neu1 rna, Asb13 rna, Rere rna, Luc7l2 rna, Srsf1 rna, Ccnc rna, Ebf4 rna, Chd4 rna, Mknk2 rna, Hadh rna, Scarf2 rna, 2310036O22Rik rna, Acsf2 rna, Cxcr4 rna, Ddi2 rna, Mtch2 rna, Zfp692 rna, Ifngr2 rna, March6 rna, Rundc3a rna, Snhg3 rna, Kpna2 rna, Sox15 rna, BC005537 rna, Hdac10 rna, Pcsk7 rna, Npm3 rna, Pfkl rna, Gabarap rna, Serpina10 rna, Ddx51 rna, Sdk2 rna, Csnk1g2 rna, Pi4ka rna, Rnf115 rna, Sumo3 rna, Gnpat rna, Masp2 rna, Tbrg4 rna, Vamp2 rna, Sdf2l1 rna, Alg9 rna, Cth rna, Parvg rna, Tssk5 rna, Sh3rf1 rna, Zranb2 rna, Sec24c rna, Recql5 rna, Psmd6 rna, Parl rna, Rsl24d1 rna, Rnf5 rna, Mdn1 rna, Rab4b rna, Rexo1 rna, Thumpd3 rna, Atp13a2 rna, Pou2af1 rna, Timm23 rna, Chd3 rna, Tmbim6 rna, Ifrd2 rna, Srsf5 rna, Gnas rna, Smg5 rna, Hnrnpab rna, Mal rna, Pex19 rna, Srpr rna, Rnf4 rna, Olfr1163 rna, Traf2 rna, Bap1 rna, Aspa rna, Shisa5 rna, Acaca rna, Ddx50 rna, Olfr684 rna, Rbx1 rna, Coq6 rna, Dtnb rna, Eif4g1 rna, Morc2a rna, Opn5 rna, Anapc2 rna, Lrrc33 rna, Rabggtb rna, Pdia6 rna, Tcf3 rna, Glt8d1 rna, Wdr61 rna, Inhbb rna, Adnp2 rna, Ilf3 rna, Ubp1 rna, Ranbp3 rna, R3hdm1 rna, Mcm7 rna, Xrn2 rna, Hiat1 rna, Mcm4 rna, Pa2g4 rna, P2rx4 rna, Dand5 rna, Slc29a1 rna, Elovl1 rna, Ccna2 rna, Rbm38 rna, Dtymk rna, Appbp2 rna, ORF61 rna, Mef2d rna, Mkrn1 rna, Tkt rna, Ddx49 rna, Dgkz rna, Amy1 rna, Nat10 rna, Ankzf1 rna, Cabin1 rna, Ptp4a2 rna, Lactb2 rna, Pml rna, Imp3 rna, Polr2d rna, Bst2 rna, Emd rna, 2010204K13Rik rna, D4Wsu53e rna, Lrrc71 rna, Rcl1 rna, Arhgap23 rna, Ahcy rna, Bhlhe40 rna, Cyb5r1 rna, Bag3 rna, Ivns1abp rna, Lphn1 rna, Ak2 rna, Spcs3 rna, Tug1 rna, Nedd8 rna, B4galt1 rna, Pitpnm2 rna, 2410001C21Rik rna, Actc1 rna, Rasal1 rna, Rnf123 rna, TDPOZ1 rna, 1300001I01Rik rna, Xrcc6bp1 rna, Rer1 rna, Cyb5b rna, Pcnp rna, Stmn1 rna, Nup62 rna, Gna11 rna, Ncapd2 rna, Dpp7 rna, Vipas39 rna, Arfgap1 rna, Cd72 rna, Mll2 rna, Klhdc2 rna, Mll3 rna, Rmnd1 rna, 2810008D09Rik rna, Wdr77 rna, Slc35c2 rna, Tlk2 rna, Pdcd6 rna, Irf3 rna, Rgl2 rna, Rrnad1 rna, Clk1 rna, BC005624 rna, Zcchc17 rna, Fermt3 rna, Dync1li1 rna, Ing4 rna, Ace rna, Mettl22 rna, Tef rna, Dnaja3 rna, Pafah1b3 rna, Pdcd11 rna, Atp2a1 rna, Sall1 rna, Ctsa rna, Atg4d rna, Rbm6 rna, Slc25a12 rna, Psmb7 rna, Dctn2 rna, Ino80 rna, Chtop rna, Fbxl3 rna, Bmi1 rna, Csnk1d rna, Arl1 rna, Clcn4-2 rna, Tuba3a rna, Oxct1 rna, Trim25 rna, Tbc1d23 rna, Pnp rna, Mbtd1 rna, Trim11 rna, Akt3 rna, Kif1c rna, Prpsap1 rna, Smap2 rna, Larp1 rna, Olfr456 rna, Supt4h1 rna, Spata2 rna, Uhrf1bp1l rna, Sae1 rna). rna immunoprecipitation, B cell, spleen, PMID 23553835